# DSC2
Organism: Homo sapiens
Protein name: Desmocollin-2

Receptors in cell-cell communication lists:
- DSG2 (Desmoglein-2): listed by CellChatDB (via LIANA), CellChatDB v2, CellPhoneDB (via LIANA), CellPhoneDB v5, CellTalkDB, Cellinker (via LIANA), ConnectomeDB2025, ICELLNET v2, LRdb, NicheNet v1, NicheNet v2, connectomeDB2020; DESMOSOME signalling; cell-cell contact; Adhesion by Desmosome; adhesion-adhesion; Cell adhesion; plasma membrane ligand; predicted; PMID 27298358
- DSG1 (Desmoglein-1): listed by CellChatDB (via LIANA), CellChatDB v2, CellPhoneDB (via LIANA), CellTalkDB, Cellinker (via LIANA), ConnectomeDB2025, ICELLNET v2, LRdb, NicheNet v1, NicheNet v2, connectomeDB2020; DESMOSOME signalling; cell-cell contact; Cell adhesion; plasma membrane ligand; predicted; PMID 27298358
- DSG3 (Desmoglein-3): listed by CellChatDB v2, ConnectomeDB2025, ICELLNET v2, LIANA consensus, NicheNet v2, connectomeDB2020; DESMOSOME signalling; cell-cell contact; Cell adhesion; plasma membrane ligand; PMID 27298358
- DSG4 (Desmoglein-4): listed by CellChatDB v2, ConnectomeDB2025, ICELLNET v2, LIANA consensus, NicheNet v2, connectomeDB2020; DESMOSOME signalling; cell-cell contact; Cell adhesion; plasma membrane ligand; PMID 27298358
- DLG1 (MAGUK scaffold protein DLG1): listed by NicheNet v1; predicted
- DSC1 (Desmocollin-1): listed by NicheNet v1; predicted
- DSC2 (Desmocollin-2): listed by ConnectomeDB2025; PMID 21098030
- DSC3 (Desmocollin-3): listed by NicheNet v1; predicted
- EPHA2 (Ephrin type-A receptor 2): listed by NicheNet v1; predicted
- EPHA7 (Ephrin type-A receptor 7): listed by NicheNet v1; predicted
- EPHB4 (Ephrin type-B receptor 4): listed by NicheNet v1; predicted
- FZD5 (Frizzled-5): listed by NicheNet v1; predicted
- FZD6 (Frizzled-6): listed by NicheNet v1; predicted
- INSR (Insulin receptor): listed by NicheNet v1; predicted
- LRP6 (Low-density lipoprotein receptor-related protein 6): listed by NicheNet v1; predicted
- LRP8 (Low-density lipoprotein receptor-related protein 8): listed by NicheNet v1; predicted
- LSR (Lipolysis-stimulated lipoprotein receptor): listed by NicheNet v1; predicted
- PTK7 (Inactive tyrosine-protein kinase 7): listed by NicheNet v1; predicted
- ROR1 (Inactive tyrosine-protein kinase transmembrane receptor ROR1): listed by NicheNet v1; predicted
- ROR2 (Tyrosine-protein kinase transmembrane receptor ROR2): listed by NicheNet v1; predicted
- RYK (Inactive tyrosine-protein kinase RYK): listed by NicheNet v1; predicted
- SEC63 (Translocation protein SEC63 homolog): listed by NicheNet v1; predicted
- UNC5B (Netrin receptor UNC5B): listed by NicheNet v1; predicted